Pathway figure: Ketamine administered pregnant rats impair learning and memory in offspring via the CREB pathway
Paper: Ketamine administered pregnant rats impair learning and memory in offspring via the CREB pathway. Xinran Li, et al. Oncotarget. 2017 May 16;8(20):32433-32449. PMC5464800, F10
Candidate Homo sapiens genes, from OCR of the figure and alias matching: CREB3L1, CREB5, PRKAR1A, MAPK1, CREB3, CREB1, CREB3L4, PRKAR1B, MAPK3, PRKACG, CREB3L3, PRKACA, ATF2, CREM, PRKAR2B, SNN, PRKAR2A, CREB3L2, PRKACB, ATF1

Caption: Several signaling pathways, including those involving ERK, and PKA have been associated with the regulation of de novo protein synthesis in the context of synaptic plasticity, converging on the phosphorylation of CREB at Ser133 residue.
